Automatic matches of the figure's words to Homo sapiens gene names (unchecked): RAG2, FCER2, NFKB1, BCR

Caption: A model of BCR/BLyS interaction of immature B-cells to transitional B-cells. In bone marrow, weak BCR linkage of immature B-cells induces BLyS-receptor expression and a down-expression of RAG-2, an enzyme involved in BCR editing. In addition, immature B-cells can be rescued from the negative selection of the BCR signaling apoptotic pathway. After a functional (but not strong self-reactive) BCR editing is accomplished. In case of high BLyS level, some weak self-reactive B-cells (weak BCR/antigen affinity) can be developed into T-transitional immature B-cell stage.
Paper: Molecular Signature in HCV-Positive Lymphomas. Valli De Re, et al. Clin Dev Immunol. 2012;2012:623465. PMC3431075, F2
Pathway figure: A model of BCR/BLyS interaction of immature B-cells to transitional B-cells
